hsa-miR-433-3p
Mus musculus, miRTarBase

Content: experimentally tested microRNA to target interactions; genes are those of the organism named

Weak evidence from HITS-CLIP聽, PMID 24038734 (1):
Ankrd69
